Candidate Homo sapiens genes, from OCR of the figure and alias matching: PLG, CD36, CD68, ABCA1, CEBPB, PIGR
Candidate Mus musculus genes, from OCR of the figure and alias matching: Plg, Cd36, Cd68, Abca1, Cebpb, Pigr

Caption: The plasminogen (Plg)-dependent pathway of foam cell formation. Plg binding to Plg receptors (Plg-Rs) activates 5-lipoxygenase (5-LO) in a plasmin (Plm)-dependent manner and leads to leukotriene B4 (LTB4) production and secretion by the macrophage (i). Secreted LTB4 binds to BLT1 (ii) and activates transcription of the CD36 gene (iii), CD36 protein synthesis, and translocation to the cell membrane (iv). The increased expression of CD36 facilitates uptake of oxidized low-density lipoprotein (OxLDL) and accumulation of cholesterol within the cells (v). The accumulated sterols induce a positive feedback loop for further cholesterol accumulation by enhancing the expression many relevant genes, including those for scavenger and phagocytic receptors and for the transcription factors that regulate these genes (vi). The Plg dependence of this pathway for CD36 expression and foam cell formation can be bypassed by exogenous LTB4 (vii). This pathway shows the actions of Plg on a single cell, but released LTB4 may affect adjacent cells. ABCA1 indicates ATP-binding cassette transporter; CEBP, CCAAT/enhancer binding protein; FcγRI, Fcγ receptor type 1; FcγRII, Fcγ receptor type II; and PPAR, peroxisome proliferator-activated receptor.
Paper: Macrophage Gene Expression and Foam Cell Formation Are Regulated by Plasminogen. Riku Das, et al. Circulation. ;127(11):1209-16. PMC3638243, F8
Pathway figure: The plasminogen (Plg)-dependent pathway of foam cell formation
